Curated chemical-gene interactions, Comparative Toxicogenomics Database
Organism: Homo sapiens

Interactions in context:
- the compound inhibits the reaction [7-methylguanosine 5'-diphosphate analog binds to EIF4E protein] (PMID 27592390)
- the compound inhibits the reaction [RNA Caps binds to EIF4E protein] (PMID 27592390)
- 1-(4-(4-propionylpiperazin-1-yl)-3-(trifluoromethyl)phenyl)-9-(quinolin-3-yl)benzo(h)(1,6)naphthyridin-2(1H)-one promotes the reaction [EIF4EBP1 protein binds to the compound] (PMID 25940091)
- EIF4EBP1 protein binds to the compound (PMID 25940091)
- Sirolimus promotes the reaction [EIF4EBP1 protein binds to the compound] (PMID 25940091)
- 1-(4-(4-propionylpiperazin-1-yl)-3-(trifluoromethyl)phenyl)-9-(quinolin-3-yl)benzo(h)(1,6)naphthyridin-2(1H)-one inhibits the reaction [EIF4G1 protein binds to the compound] (PMID 25940091)
- EIF4G1 protein binds to the compound (PMID 25940091)
- Sirolimus inhibits the reaction [EIF4G1 protein binds to the compound] (PMID 25940091)

Compound: 7-methylguanosine triphosphate (MeSH C017516)
